Relations of Homo sapiens GSK3A in PhosphoSitePlus, through Pathway Commons

GSK3A changes the state of AKT1 [PMID 13678960, 15996891, 16303314, 22322096, 23142783].
GSK3A controls phosphorylation of AKT1 [PMID 15996891, 16303314, 22322096, 23142783]; ANKRD28 [PMID 16564677, 17023142]; BCL2L1 [PMID 12633850, 17369848, 18794113, 18974096, 19574224, 20363734 and 10 more]; BCL3 [PMID 15469820]; CCNE1 [PMID 8861947, 10500095, 10652300, 11237742, 14536078, 15364936 and 10 more]; CD274 [PMID 20164059, 22424773, 23312004, 23911959, 24719451, 27251275 and 2 more]; CDKN1A [PMID 11779850, 12058028, 19364816, 19822666, 23737759, 23745637 and 2 more]; CTNNB1 [PMID 9065402, 9312064, 9482734, 9990852, 10023673, 10488109 and 96 more]; DES [PMID 19764811, 20166139, 23312004, 24275569, 24413773, 24670416 and 3 more]; DPYSL2 [PMID 10757975, 15466863, 15652488, 16964243, 17683481, 17902168 and 21 more]; FBXL20 [PMID 17494752, 18088087, 18578522, 18669648, 19690332, 20230923 and 27 more]; GPSM3 [PMID 20058876, 20166139, 22115753, 22424773, 22617229, 22843681 and 8 more]; GRB14 [PMID 24275569, 24535599, 24719451, 27251275, 28130417]; IKZF3 [PMID 22496350, 23312004, 23911959, 27184836, 27251275, 34966541]; IL17RA [PMID 23749302, 26871944]; IRF3 [PMID 19153595, 20511230, 22424773, 23685991, 24275658, 24719451 and 3 more]; LRP6 [PMID 14731402, 16341017, 16890161, 17400545, 17569865, 17804805 and 34 more]; MAFA [PMID 18042454, 19407223, 23660596, 35406570]; MAPT [PMID 7706316, 8318230, 8506352, 8858002, 8930358, 8999860 and 193 more]; MITF [PMID 10587587]; MYC [PMID 8386367, 10551811, 10706881, 10713166, 10866684, 11018017 and 89 more]; NBR1 [PMID 24879152, 25159151]; NCOA3 [PMID 15383283, 16760465, 17574025, 18922467, 26833126, 33542078]; NDRG1 [PMID 15461589, 19362540, 19651622, 20068231, 20071362, 20736484 and 11 more]; NIFK [PMID 11342549, 16244663, 16565220, 17287340, 18669648, 19413330 and 17 more].
GSK3A controls phosphorylation of OSBP2 [PMID 23186163, 23749302, 30925160]; PKD2 [PMID 16551655, 21712546, 21983960, 25850435]; PPARA [PMID 30745182]; PRKAA1 [PMID 18669648, 18691976, 19369195, 19690332, 20071362, 20097925 and 16 more]; RICTOR [PMID 25897075]; STAT2 [PMID 9153303, 31843895]; STAT3 [PMID 7543024, 9153303, 9305919, 10521505, 10542198, 10660304 and 183 more]; STMN3 [PMID 22577147, 24589734]; UNG [PMID 15302935, 16964243, 17287340, 18079698, 18234856, 18452278 and 34 more].
GSK3A has its phosphorylation controlled by AKT1 [PMID 8524413, 9478990, 10385529, 10716737, 11035810, 11085518 and 99 more]; IKBKE [PMID 10716737, 11035810, 11085518, 11254732, 11289110, 11331582 and 92 more]; PRKACA [PMID 10716737, 11035810, 11085518, 11254732, 11289110, 11331582 and 92 more]; PRKCA [PMID 10716737, 11035810, 11085518, 11254732, 11289110, 11331582 and 92 more]; PRKCB [PMID 10716737, 11035810, 11085518, 11254732, 11289110, 11331582 and 92 more]; PRKCD [PMID 10716737, 11035810, 11085518, 11254732, 11289110, 11331582 and 92 more]; PRKCG [PMID 10716737, 11035810, 11085518, 11254732, 11289110, 11331582 and 92 more]; PRKCH [PMID 10716737, 11035810, 11085518, 11254732, 11289110, 11331582 and 92 more]; RPS6KA3 [PMID 10716737, 11035810, 11085518, 11254732, 11289110, 11331582 and 92 more].